daf-36 (Cholesterol 7-desaturase, Q17938), Caenorhabditis elegans
============================================================

Lipid metabolism enzyme curated in SwissLipids (SLP:000000036). Curated reactions: 2.

- 1 O2 + 1 H+ + 1 cholesterol + 1 NADPH => 1 cholesta-5,7-dien-3beta-ol + 1 NADP+ + 2 H2O [RHEA:45025]
- NADH + O2 + H(+) + cholesterol => cholesta-5,7-dien-3beta-ol + NAD(+) + 2 H2O [RHEA:51645]